EC 1.14.11.41: L-arginine hydroxylase

Class: Oxidoreductases (EC 1.-.-.-) > Acting on paired donors, with incorporation or reduction of molecular oxygen. The oxygen incorporated need not be derived from O2 (EC 1.14.-.-) > With 2-oxoglutarate as one donor, and incorporation of one atom each of oxygen into both donors (EC 1.14.11.-)
Reaction catalysed:
- L-arginine + 2-oxoglutarate + O2 = (2S,3S)-hydroxyarginine + succinate + CO2
Rhea reactions: L-arginine + 2-oxoglutarate + O2 = (2S,3S)-hydroxyarginine + succinate + CO2 (RHEA:36607)
Comments:
- The enzyme is involved in the biosynthesis of the cyclic pentapeptide antibiotic viomycin.
- It differs from EC 1.14.20.7, because it does not form guanidine and (S)-1-pyrroline-5-carboxylate from 3-hydroxy-L-arginine.
Cofactors recorded on its proteins: Fe cation (1), Fe(2+) (1)
Pathways recorded on its proteins:
- Antibiotic biosynthesis (1)

Swiss-Prot proteins (2 in 2 organisms):
- Catenulispora acidiphila (strain DSM 44928 / JCM 14897 / NBRC 102108 / NRRL B-24433 / ID139908): Caci_3456 (C7Q942)
- Streptomyces vinaceus: vioC (Q6WZB0)
